EEIG2 (Homo sapiens): relations recorded in Comparative Toxicogenomics Database
Gene-to-gene relations here were derived automatically, often by joining two papers through a shared chemical. They need not mean that one gene acts on the other.

EEIG2 has its expression controlled by PIK3CA [PMID 20453058]; TGFB1 [PMID 30165855].
EEIG2 is affected by (-)-epigallocatechin 3-gallate [PMID 22079256]; 17beta-estradiol [PMID 30165855]; 2-palmitoylglycerol [PMID 37199045]; Copper [PMID 20971185]; N(alpha)-methyl-L-tryptophan [PMID 31054353]; Polystyrenes [PMID 25102311]; Resveratrol [PMID 23557933]; acrylamide [PMID 32763439]; aflatoxin B1 [PMID 20106945]; all-trans-retinoic acid [PMID 33167477]; aristolochic acid A [PMID 33212167]; benzo[a]pyrene [PMID 27901495]; benzo[a]pyrene diol epoxide I [PMID 19150397]; bisphenol A [PMID 31601247]; cadmium atom [PMID 29741670]; carbamazepine [PMID 25979313]; cyclosporin A [PMID 20106945, 25562108]; ethanol [PMID 28986285]; methyl methanesulfonate [PMID 23649840]; methylmercury chloride [PMID 28001369]; perfluorooctane-1-sulfonic acid [PMID 27153767]; potassium chromate [PMID 22079256]; protein kinase inhibitor [PMID 28003376]; quercetin [PMID 21632981]; ribonucleotide.
EEIG2 is affected by sodium arsenite [PMID 34032870]; temozolomide [PMID 31758290]; urethane [PMID 28818685]; valproic acid [PMID 23179753, 25979313].